# probable CoA transferase, subunit A (PA0226)

Organism: Pseudomonas aeruginosa PAO1
Location: Cytoplasmic
General function: metabolic process
Specific function: CoA-transferase activity